A human disease entry

[Genes]
(NOC1) PRR12 (proline rich 12)
(NOC2) DAGLA (diacylglycerol lipase alpha)

Name of this disease: Neuroocular syndrome
KEGG disease H02947
Category: Congenital malformation

Neuroocular syndrome (NOC) is a novel syndrome with a wide clinical spectrum marked chiefly by neurodevelopmental and eye abnormalities. It has been reported that mutations in PRR12 cause this syndrome. PRR12 encodes a proline-rich protein nuclear factor suspected to be involved in neural development. Its nuclear expression in fetal brains and in the vision system supports its role in brain and eye development more specifically. Recently, variants in DAGLA with a neuro-ocular phenotype characterized by developmental delay, ataxia and complex oculomotor abnormality have been identified. DAGLA is expressed in neurons and astrocytes throughout the brain, and is required within the developing nervous system for axonal growth and guidance.

[Classification]
Human diseases in ICD-11 classification > 20 Developmental anomalies > Multiple developmental anomalies or syndromes > LD21  Syndromes with eye anomalies as a major feature

[Cross-references]
ICD-11: LD21.Y
MeSH: C566817
OMIM: 619539 168885

[References]
Chowdhury F et al. Haploinsufficiency of PRR12 causes a spectrum of neurodevelopmental, eye, and multisystem abnormalities. Genet Med 23:1234-1245 (2021) PMID:33824499 [NOC1]
Leduc MS et al. De novo apparent loss-of-function mutations in PRR12 in three patients with intellectual disability and iris abnormalities. Hum Genet 137:257-264 (2018) PMID:29556724 [NOC1]
Bainbridge MN et al. Endocannabinoid dysfunction in neurological disease: neuro-ocular DAGLA-related syndrome. Brain 145:3383-3390 (2022) PMID:35737950 [NOC2]
